# UNC5D
Organism: Homo sapiens
Protein name: Netrin receptor UNC5D

Receptors in cell-cell communication lists:
- FLRT1 (Leucine-rich repeat transmembrane protein FLRT1): listed by ConnectomeDB2025; most lists have ligand and receptor the other way round; inferred from the human pair; PMID 26633812
- FLRT2 (Leucine-rich repeat transmembrane protein FLRT2): listed by ConnectomeDB2025; most lists have ligand and receptor the other way round; inferred from the human pair; PMID 21673655, 26633812
- FLRT3 (Leucine-rich repeat transmembrane protein FLRT3): listed by ConnectomeDB2025; most lists have ligand and receptor the other way round; inferred from the human pair; PMID 26633812